Ceritinib Drug Metabolism (SMP0130907, PW132575)

Organism: Homo sapiens
Category: Metabolite Pathway / Metabolic

Description
Ceritinib is a drug that is not metabolized by the human body as determined by current research and biotransformer analysis. Ceritinib passes through the liver and is then excreted from the body mainly through the kidney.

Proteins
Solute carrier organic anion transporter family member 1B1 (SLCO1B1, Q9Y6L6)

Compounds and other labels in the diagram
Liver

References
PMID 29126136, PMID 10358072, PMID 10601278, PMID 10644574